Curated chemical-gene interactions, Comparative Toxicogenomics Database
Organism: Rattus norvegicus

The compound results in increased expression of mRNA:
- Adam8, Aen, Aldh1a1, Anxa1, Atp6v1d, Ca2, Ccng1, Cd46, Cd93, Cdh13, Cdkn1a, Cdkn1c, Dcn, Ddit4, Dmbt1, Dph3, Fabp4, Fas, G6pc1, Gck, Gria3, Gsta5, Igfbp2, Jam3, Lama5, Mgmt, Nhej1, Nrcam, Pln, Rbp7, Sgcb, Slc25a37, Sox4, Thyn1, Tnfrsf9, Vxn (PMID 23038007)
- Fabp1, Havcr1, Il1b, Il7, Spp1 (PMID 31714650)

The compound results in decreased expression of mRNA:
- Cyp4a8, Mmd2 (PMID 23038007)

The compound results in decreased expression of protein:
- Alb (PMID 31714650)

Effects on cell and tissue processes:
- the compound affects creatinine metabolic process, in Serum (PMID 31714650)
- [the compound affects creatinine metabolic process] which results in increased abundance of Creatinine, in Serum (PMID 31714650)
- the compound affects feeding behavior (PMID 31714650)
- the compound affects gluconeogenesis, in Serum (PMID 31714650)
- [the compound affects gluconeogenesis] which results in increased abundance of Glucose, in Serum (PMID 31714650)
- the compound affects translation, in Serum (PMID 31714650)

Compound: 2-anthramine (MeSH C006593)
